Reaction catalysed:
- 3-(4-hydroxyphenyl)pyruvate + dimethylallyl diphosphate = 3-dimethylallyl-4-hydroxyphenylpyruvate + diphosphate
Rhea reactions: 3-(4-hydroxyphenyl)pyruvate + dimethylallyl diphosphate = 3-dimethylallyl-4-hydroxyphenylpyruvate + diphosphate (RHEA:37055)
Pathways recorded on its proteins:
- Antibiotic biosynthesis (1)
- Antibiotic biosynthesis; novobiocin biosynthesis (1)

Swiss-Prot proteins (2 in 2 organisms):
- Streptomyces niveus (Streptomyces spheroides): novQ (Q9L9F1)
- Streptomyces roseochromogenus subsp. oscitans: cloQ (Q8GHB2)

This is EC 2.5.1.111, 4-hydroxyphenylpyruvate 3-dimethylallyltransferase.
Other names: 4HPP dimethylallyltransferase
Class: Transferases (EC 2.-.-.-) > Transferring alkyl or aryl groups, other than methyl groups (EC 2.5.-.-) > Transferring alkyl or aryl groups, other than methyl groups (EC 2.5.1.-)
Comments:
- The enzyme's product feeds into the biosynthesis of the aminocoumarin antibiotics clorobiocin and novobiocin.
